LRRC25 (Homo sapiens): relations recorded in Comparative Toxicogenomics Database

LRRC25 is affected by 2,3,7,8-tetrachlorodibenzodioxine [PMID 20106945, 21632981, 27913140, 34747641]; FREE Fe [PMID 20368581]; Iron [PMID 20368581]; S-(1,2-dichlorovinyl)-L-cysteine [PMID 35811015]; Vitamin D metabolite [PMID 20368581]; aflatoxin B1 [PMID 30157460]; all-trans-retinoic acid [PMID 33167477]; benzo[a]pyrene [PMID 19737606, 20064835, 20106945, 21632981, 21871943, 22316170 and 1 more]; benzo[e]pyrene [PMID 30157460]; beta-naphthoflavone [PMID 19737606]; cobalt dichloride [PMID 23052192]; leflunomide [PMID 28988120]; lipopolysaccharide [PMID 35811015]; methapyrilene [PMID 30157460]; methotrexate [PMID 24449571]; nickel atom [PMID 23195993]; pentanal [PMID 26079696]; perfluorooctanoic acid [PMID 36326898]; pinosylvin [PMID 23333577]; tris(2-butoxyethyl) phosphate [PMID 29024780]; urethane [PMID 28818685].